Regulated operon: soj-spo0J
Species: Bacillus subtilis 168
Database: DBTBS 4.1

Genes
Genes Synonyms Direction Genome position Function COG ID
soj spo0JA, spo0JA - 4205421..4206182 chromosome partitioning protein; transcriptional regulator
soj-BAC parA-MYC soj-BAC  
spo0J spo0JB, spo0JB - 4204580..4205428 site-specific DNA-binding protein
 

Operon evidence: Northern blotting
Reference: BSORF

Promoters

Binding factor Regulation Location Absolute position Binding seq.(cis-element) Experimental evidence
Spo0A Negative ND ND ND Molle V, et al. (2003): GS CH

Terminator

Terminator sequence Absolute position Position from stop codon Free energy [kcal/mol] Downstream of
AAAAACCATCTTTCAAACGAAGATGGTTTTTATTTTATATG
     >>>>>>>>     <<<<<<<<
4205526..4205546
-125..-105
-10.9
soj
